Relations of Homo sapiens TEX56P in Comparative Toxicogenomics Database, through Pathway Commons

TEX56P is affected by sodium arsenite [PMID 34032870]; urethane [PMID 28818685]; valproic acid [PMID 29154799].